Pathway: L-homocysteine biosynthesis
Organism: Streptomyces fradiae (Streptomyces roseoflavus)

Class: Amino-acid biosynthesis

Sub-pathway: L-homocysteine from S-adenosyl-L-homocysteine
Step 1 of 1: Adenosylhomocysteinase, gene ahcY, UniProt P26799, EC 3.13.2.1
  S-adenosyl-L-homocysteine + H2O = L-homocysteine + adenosine [RHEA:21708]
  Cofactors: NAD(+)
  Location: Cytoplasm
